Chorismate biosynthesis in Acidovorax sp. (strain JS42)

Class: Metabolic intermediate biosynthesis

Sub-pathway: chorismate from D-erythrose 4-phosphate and phosphoenolpyruvate
Step 3 of 7: 3-dehydroquinate dehydratase, gene aroQ (Ajs_1610), UniProt A1W6C8, EC 4.2.1.10
  3-dehydroquinate = 3-dehydroshikimate + H2O [RHEA:21096]
  Function: Catalyzes a trans-dehydration via an enolate intermediate.
  Evidence for the pathway: by sequence model
Step 4 of 7: Shikimate dehydrogenase (NADP(+)), gene aroE (Ajs_3656), UniProt A1WBZ2, EC 1.1.1.25
  shikimate + NADP(+) = 3-dehydroshikimate + NADPH + H(+) [RHEA:17737]
  Function: Involved in the biosynthesis of the chorismate, which leads to the biosynthesis of aromatic amino acids. Catalyzes the reversible NADPH linked reduction of 3-dehydroshikimate (DHSA) to yield shikimate (SA).
  Evidence for the pathway: by sequence model
Step 7 of 7: Chorismate synthase, gene aroC (Ajs_1658), UniProt A1W6H4, EC 4.2.3.5
  5-O-(1-carboxyvinyl)-3-phosphoshikimate = chorismate + phosphate [RHEA:21020]
  Cofactors: FMNH2
  Function: Catalyzes the anti-1,4-elimination of the C-3 phosphate and the C-6 proR hydrogen from 5-enolpyruvylshikimate-3-phosphate (EPSP) to yield chorismate, which is the branch point compound that serves as the starting substrate for the three terminal pathways of aromatic amino acid biosynthesis. This reaction introduces a second double bond into the aromatic ring system.
  Evidence for the pathway: by sequence model
